A KEGG reference pathway (all organisms)

[Orthologs on the map]
- imipenem/basic amino acid-specific outer membrane pore (oprD, K18093) [EC 3.4.21.-]
- outer membrane pore protein F (ompF, K09476): E. coli ompF
- outer membrane pore protein C (ompC, K09475): E. coli ompC
- outer membrane protein OmpU (ompU, K08720)
- major outer membrane protein P.IB (porB, K18133)
- MFS transporter, PAT family, beta-lactamase induction signal transducer AmpG (ampG, K08218): E. coli ampG
- beta-N-acetylhexosaminidase (nagZ, K01207) [EC 3.2.1.52]: E. coli nagZ
- LysR family transcriptional regulator, regulator of gene expression of beta-lactamase (ampR, K17850)
- beta-lactamase class C (ampC, K01467) [EC 3.5.2.6]: E. coli ampC
- oligopeptide transport system substrate-binding protein (oppA, mppA, K15580): E. coli oppA, mppA
- oligopeptide transport system permease protein (oppB, K15581): E. coli oppB
- oligopeptide transport system permease protein (oppC, K15582): E. coli oppC
- oligopeptide transport system ATP-binding protein (oppD, K15583): E. coli oppD
- oligopeptide transport system ATP-binding protein (oppF, K10823): E. coli oppF
- bla regulator protein blaR1 (blaR1, K02172)
- BlaI family transcriptional regulator, penicillinase repressor (blaI, K02171)
- beta-lactamase class A (penP, K17836) [EC 3.5.2.6]
- methicillin resistance protein (mecR1, K02547)
- BlaI family transcriptional regulator, methicillin resistance regulatory protein (mecI, K02546)
- penicillin-binding protein 2 prime (mecA, K02545) [EC 3.4.16.4]
- two-component system, OmpR family, sensor kinase ParS (parS, K18072) [EC 2.7.13.3]
- two-component system, OmpR family, response regulator ParR (parR, K18073)
- release factor H-coupled RctB family protein (rtcB, K18148)
- TetR/AcrR family transcriptional regulator, mexXY operon repressor (mexZ, K18129)
- membrane fusion protein, multidrug efflux system (mexX, amrA, K18094)
- multidrug efflux pump (mexY, amrB, K18095)
- TetR/AcrR family transcriptional regulator, transcriptional repressor NalC (nalC, K18130)
- antirepressor for MexR (armR, K18150)
- MarR family transcriptional regulator, repressor of the mexAB-oprM multidrug resistance operon (mexR, K18131)
- TetR/AcrR family transcriptional regulator, repressor of the mexAB-oprM multidrug resistance operon (nalD, K18135)
- TetR/AcrR family transcriptional regulator, multidrug resistance operon repressor (acrR, K18136)
- TetR/AcrR family transcriptional regulator, repressor of the adeIJK operon (adeN, K18137)
- membrane fusion protein, multidrug efflux system (acrA, mexA, K03585): E. coli acrA
- multidrug efflux pump (acrB, mexB, K18138): E. coli acrB
- outer membrane protein, multidrug efflux system (oprM, emhC, K18139)
- two-component system, OmpR family, sensor histidine kinase AdeS (adeS, K18143) [EC 2.7.13.3]
- two-component system, OmpR family, response regulator AdeR (adeR, K18144)
- membrane fusion protein, multidrug efflux system (adeA, K18145)
- multidrug efflux pump (adeB, K18146)
- outer membrane protein, multidrug efflux system (adeC, K18147)
- outer membrane protein (tolC, bepC, K12340): E. coli tolC
- ATP-binding cassette, subfamily B, bacterial AbcA/BmrA (abcA, bmrA, K18104) [EC 7.6.2.2]
- penicillin-binding protein (pbp5, pbp4, K18149)
- penicillin-binding protein 1 (pbpA, K12552) [EC 3.4.-.-]
- penicillin-binding protein 3 (pbp3, K12553) [EC 3.4.-.-]
- penicillin-binding protein 1A (mrcA, K05366) [EC 2.4.99.28, 3.4.16.4]: E. coli mrcA
- penicillin-binding protein 1B (pbp1b, K03693)
- penicillin-binding protein 2A (pbp2A, K12555) [EC 2.4.99.28, 3.4.16.4]
- penicillin-binding protein 2B (pbp2B, penA, K00687)
- penicillin-binding protein 2X (pbp2X, K12556)
- penicillin-binding protein 2 (mrdA, K05515) [EC 3.4.16.4]: E. coli mrdA
- cell division protein FtsI (penicillin-binding protein 3) (ftsI, K03587) [EC 3.4.16.4]: E. coli ftsI
- metallo-beta-lactamase class B (bla2, blm, K17837) [EC 3.5.2.6]
- beta-lactamase class D (oxa, K17838) [EC 3.5.2.6]

[Compounds]
- DNA (C00039)
- beta-Lactam antibiotics (C03438)
- UDPMurNAc(oyl-L-Ala-D-gamma-Glu-L-Lys-D-Ala-D-Ala) (C04702)

The pathway described above: beta-Lactam resistance
KEGG reference pathway map00312
Class: Metabolism > Biosynthesis of other secondary metabolites

The beta-lactam antibiotics are the most widely used group of antibiotics, which exert their effect by interfering with the structural crosslinking of peptidoglycans in bacterial cell walls. Over the past decades, a rapid increase in the number of beta-lactam-resistant clinical isolates is observed. Bacterial resistance to beta-lactam antibiotics can be achieved by any of the following strategies: producing inactivating enzymes called beta-lactamases, altering the beta-lactam targets of penicillin-binding proteins (PBPs), reducing transport of beta-lactams into the periplasmic space via changes in porins, and using the mechanisms for exclusion of beta-lactams by way of efflux pumps. Resistance may result from intrinsic properties of organisms, through gene mutations, and through plasmid- and transposon-specified genes.

[References]
- Fernandez L and Hancock RE. Adaptive and mutational resistance: role of porins and efflux pumps in drug resistance. Clin Microbiol Rev 25:661-81 (2012)
- Muller C et al. A two-component regulatory system interconnects resistance to polymyxins, aminoglycosides, fluoroquinolones, and beta-lactams in Pseudomonas aeruginosa. Antimicrob Agents Chemother 55:1211-21 (2011)
- Tanabe M et al. Structural basis for solute transport, nucleotide regulation, and immunological recognition of Neisseria meningitidis PorB. Proc Natl Acad Sci U S A 107:6811-6 (2010)
- Gill MJ et al. Gonococcal resistance to beta-lactams and tetracycline involves mutation in loop  3 of the porin encoded at the penB locus. Antimicrob Agents Chemother 42:2799-803 (1998) PMID:9797206
- Johnson JW et al. Bacterial cell-wall recycling. Ann N Y Acad Sci 1277:54-75 (2013)
- Amoroso A et al. A peptidoglycan fragment triggers beta-lactam resistance in Bacillus licheniformis. PLoS Pathog 8:e1002571 (2012)
- Sala C et al. Genome-wide regulon and crystal structure of BlaI (Rv1846c) from Mycobacterium tuberculosis. Mol Microbiol 71:1102-16 (2009)
- Zapun A et al. Penicillin-binding proteins and beta-lactam resistance. FEMS Microbiol Rev 32:361-85 (2008)
- Vettoretti L et al. Efflux unbalance in Pseudomonas aeruginosa isolates from cystic fibrosis patients. Antimicrob Agents Chemother 53:1987-97 (2009)
- Cao L et al. MexAB-OprM hyperexpression in NalC-type multidrug-resistant Pseudomonas aeruginosa: identification and characterization of the nalC gene encoding a repressor of PA3720-PA3719. Mol Microbiol 53:1423-36 (2004)
- Poole K and Srikumar R. Multidrug efflux in Pseudomonas aeruginosa: components, mechanisms and clinical significance. Curr Top Med Chem 1:59-71 (2001)
- Sobel ML et al. Mutations in PA3574 (nalD) lead to increased MexAB-OprM expression and multidrug  resistance in laboratory and clinical isolates of Pseudomonas aeruginosa. Antimicrob Agents Chemother 49:1782-6 (2005)
- Kaczmarek FS et al. Genetic and molecular characterization of beta-lactamase-negative ampicillin-resistant Haemophilus influenzae with unusually high resistance to ampicillin. Antimicrob Agents Chemother 48:1630-9 (2004)
- Dean CR et al. Role of the AcrAB-TolC efflux pump in determining susceptibility of Haemophilus influenzae to the novel peptide deformylase inhibitor LBM415. Antimicrob Agents Chemother 49:3129-35 (2005)
- Rosenfeld N et al. Expression of the resistance-nodulation-cell division pump AdeIJK in Acinetobacter baumannii is regulated by AdeN, a TetR-type regulator. Antimicrob Agents Chemother 56:2504-10 (2012)
- Coyne S et al. Efflux-mediated antibiotic resistance in Acinetobacter spp. Antimicrob Agents Chemother 55:947-53 (2011)
- Nikaido H and Takatsuka Y. Mechanisms of RND multidrug efflux pumps. Biochim Biophys Acta 1794:769-81 (2009)
- Truong-Bolduc QC and Hooper DC. The transcriptional regulators NorG and MgrA modulate resistance to both quinolones and beta-lactams in Staphylococcus aureus. J Bacteriol 189:2996-3005 (2007)
- Sauvage E et al. The 2.4-A crystal structure of the penicillin-resistant penicillin-binding protein PBP5fm from Enterococcus faecium in complex with benzylpenicillin. Cell Mol Life Sci 59:1223-32 (2002)
- Fuda CC et al. Beta-lactam resistance in Staphylococcus aureus: the adaptive resistance of a plastic genome. Cell Mol Life Sci 62:2617-33 (2005)
